IBA-Glc (cpd23497) in ModelSEED biochemistry

formula C18H23NO7, charge 0, mass 365.0; SMILES O=C(CCCc1c[nH]c2ccccc12)O[C@@H]1O[C@H](CO)[C@@H](O)[C@H](O)[C@H]1O; InChIKey CIJFFKOICMQHCH-LHKMKVQPSA-N

Synonyms: (2S,3R,4S,5S,6R)-3,4,5-trihydroxy-6-(hydroxymethyl)tetrahydro-2H-pyran-2-yl 4-(1H-indol-3-yl)butanoate; 1-O-[4-(1H-indol-3-yl)butanoyl]-beta-D-glucopyranose; 1H-indole-3-butyric acid beta-D-glucopyranosyl ester; 4-(indol-3-yl)butanoyl-beta-D-glucose; IBA-beta-D-Glc; IBA-beta-D-glucopyranose; IBA-beta-D-glucose; IBA-glucose

MetaCyc CPD-12621; ChEBI 145927

Formed in:
- Indolebutyric acid + UDP-GLUCOSE <=> UDP + IBA-Glc (rxn22022, EC 2.4.1.-)
- UDP-glucose + Indolebutyric acid <=> UDP + IBA-Glc (rxn37085, EC 2.4.1.-)